Pathway figure: An Updated Review on the Modulation of Carbon Partitioning and Allocation in Arbuscular Mycorrhizal Plants
Paper: An Updated Review on the Modulation of Carbon Partitioning and Allocation in Arbuscular Mycorrhizal Plants. Isaac A. Salmeron-Santiago, et al. Microorganisms. 2022 Jan;10(1):75. PMC8781679, F2
Possible Homo sapiens genes, matched automatically to the figure's text: AN, HLA-DRB1, FAS

Caption: Carbon flux to the cortical root cells during arbuscular–mycorrhizal interactions. Photosynthates flow through the mycorrhizal plant from the leaves to the arbusculated cortical cells in the roots. The catabolism of Suc in the arbusculated and other cortical cells close to them promotes Suc mass flow and enables the translocation of hexoses, Suc, and lipids to the periarbuscular space towards the fungal arbuscule, imposing a carbon sink (Updated from Wipf et al., 2019; Roth and Paszkowski, 2017; and Manck-Götzenberger and Requena, 2016 [,,]). Blue arrows trace the current carbon flow routes, the discontinued orange arrows showthe “futile” cycles of sucrose catabolism and synthesis, the colored barrels designate the carbohydrate transporters. Enzymes are indicated in numbered circles as: (1) Sucrose synthase; (2) Neutral invertase; (3) Apoplastic invertase; (4) Vacuolar invertase; (5) Glycerol-3-phosphate acyl transferase. Numbers in rounded rectangles denote specific metabolic pathways: (1) Suc as a source for aerobic respiration; (2) Glycolytic pathway to render phosphoenolpyruvate; (3) lipid synthesis mediated by the plastid Type I FAS molecular complex. Diamonds indicate potential carbon fluxes as: (1) symplastic and (2) apoplastic routes of hexoses entry to sink cells. Sucrose * indicates the sucrose biosynthesized in the arbusculated cell.
